# References for The Plantaricin EF (Plantaricin EF) Family (TC 1.C.29)

Allison, G.E., C. Fremaux and T.R. Klaenhammer (1994). Expansion of bacteriocin activity and host range upon complementation of two peptides encoded within the lactacin F operon. J. Bacteriol. 176: 2235-2241.
Diep, D.B., L.S. Håvarstein and I.F. Nes (1995). A bacteriocin-like peptide induces bacteriocin synthesis in Lactobacillus plantarum C11. Mol. Microbiol. 18: 631-639.
Drider D., G. Fimland, Y. Héchard, L.M. McMullen, H. Prévost. (2006). The continuing story of class IIa bacteriocins. Microbiol Mol Biol Rev. 70: 564-582.
Fimland, N., P. Rogne, G. Fimland, J. Nissen-Meyer, and P.E. Kristiansen. (2008). Three-dimensional structure of the two peptides that constitute the two-peptide bacteriocin plantaricin EF. Biochim. Biophys. Acta. 1784: 1711-1719.
Klaenhammer, T.R. (1993). Genetics of bacteriocins produced by lactic acid bacteria. FEMS Microbiol. Rev. 12: 39-85.
Moll, G.N., E. van den Akker, H.H. Hauge, J. Nissen-Meyer, I.F. Nes, W.N. Konings and A.J.M. Driessen (1999). Complementary and overlapping selectivity of the two-peptide bacteriocins plantaricin EF and JK. J. Bacteriol. 181: 4848-4852.
Nes I.F., D.B. Diep, H. Holo H. (2007). Bacteriocin diversity in Streptococcus and Enterococcus. J Bacteriol. 189: 1189-1198.
Nes, I.F., D.B. Diep, L.S. Håvarstein, M.B. Brurberg, V. Eijsink and H. Holo (1996). Biosynthesis of bacteriocins in lactic acid bacteria. Antonie van Leeuwenhoek 70: 113-128.
Oppegård, C., P. Rogne, L. Emanuelsen, P.E. Kristiansen, G. Fimland, and J. Nissen-Meyer. (2007). The two-peptide class II bacteriocins: structure, production, and mode of action. J. Mol. Microbiol. Biotechnol. 13: 210-219.
Sahl, H.-G. and G. Bierbaum (1998). Lantibiotics: biosynthesis and biological activities of uniquely modified peptides from Gram-positive bacteria. Annu. Rev. Microbiol. 52: 41-79.
Sharma, A. and S. Srivastava. (2014). Anti-Candida activity of two-peptide bacteriocins, plantaricins (Pln E/F and J/K) and their mode of action. Fungal Biol 118: 264-275.
Venema, K., G. Venema and J. Kok (1995). Lactococcal bacteriocins: mode of action and immunity. Trends Microbiol. 3: 299-304.